OBSCN (obscurin, cytoskeletal calmodulin and titin-interacting RhoGEF)
Signalling relations curated in SPIKE. Organism: Homo sapiens.

- Interacts with: ANK1 [PMID 12527750]; ANK2 [PMID 12527750]; SNAP91 [PMID 11448995]